1,6-anhydro-N-acetylmuramate degradation in Neisseria gonorrhoeae (strain NCCP11945)

Class: Amino-sugar metabolism

Member: Anhydro-N-acetylmuramic acid kinase, gene anmK (NGK_1884), UniProt B4RQI7, EC 2.7.1.170
  1,6-anhydro-N-acetyl-beta-muramate + ATP + H2O = N-acetyl-D-muramate 6-phosphate + ADP + H(+) [RHEA:24952]
  Evidence for the pathway: by sequence model
